Ortholog: botryococcus squalene synthase
KEGG ortholog K21149
Symbol: SSL-2
EC: 1.3.1.96

## Functional classification
KEGG Orthology (KO) > Not Included in Pathway or Brite > Unclassified: metabolism > Enzymes with EC numbers
Enzymes > 1. Oxidoreductases > 1.3  Acting on the CH-CH group of donors > 1.3.1  With NAD+ or NADP+ as acceptor > 1.3.1.96  Botryococcus squalene synthase

## References
Niehaus TD et al. Identification of unique mechanisms for triterpene biosynthesis in Botryococcus braunii. Proc Natl Acad Sci U S A 108:12260-5 (2011) doi:10.1073/pnas.1106222108
